Complex: RXRalpha-NCOA2 activated retinoic acid receptor complex
Organism: Mus musculus
Complex Portal accession: CPX-643
Also called: RXRA-TIF2 complex; RXRA-SRC2 complex; NR2B1-SRC2 complex; NR2B1-GRIP1 complex; NR2B1-NCOA2 complex; NR2B1-TIF2 complex; RXRA-GRIP1 complex; RXRA-NCOA2 activated retinoic acid receptor complex
Assembly: Heterotetramer

Member of the nuclear receptor (NR) family of ligand-regulated transcription factor complexes controlling the expression of numerous genes with a role in cellular differentiation, proliferation and apoptosis. The 9-cis retinoic acid receptor (retinoid X receptor, Rxra) is an important member of the nuclear receptor family because it forms heterodimers with many other receptors, including the all-trans retinoic acid receptors (RARs). Like other NRs, Rxra contains DNA-binding and ligand-binding domain (DBD, LBD). In the absence of agonist, the complex recruits the corepressor proteins NCoR or SMRT and associated factors such as histone deacetylases or DNA-methyl transferases that may lead to an inactive condensed chromatin structure, preventing transcription. Upon ligand binding, RXRs undergo a conformational change that results in the release of corepressors and transcriptional coactivators, such as Ncoa2, are recruited to the LBD which activates transcription.

Properties: Coactivator Ncoa2 contains an LXXLL motif (where X is any amino acid) which forms strong ligand-dependent interactions with members of the retinoic acid receptor superfamily of proteins. Unusually for class II nuclear receptors, RXRA also forms transcriptionally active homodimers (CPX-672) although their physiological significance is not clear.

Gene Ontology: transcription regulator complex (GO:0005667); positive regulation of transcription from RNA polymerase II promoter (GO:0045944); RNA polymerase II regulatory region sequence-specific DNA binding (GO:0000977); retinoic acid binding (GO:0001972); retinoic acid-responsive element binding (GO:0044323); nuclear receptor activity (GO:0004879)

Components:
- Rxra (Retinoic acid receptor RXR-alpha, UniProt P28700), 2 copies
- Ncoa2 (Nuclear receptor coactivator 2, UniProt Q61026), 2 copies

Ligands: 9-cis-retinoic acid (CHEBI:50648)
Evidence: biological system reconstruction evidence based on orthology evidence used in manual assertion (ECO:0005544)
References: PMID 20063036, PMID 24187139, PMID 26289479, PMID 11981034, PMID 17947383, PMID 21049972